Sugar fermentation stimulation protein A (gene SFSA, UniProt Q5PD31, HMDBP14629)

Organism: Salmonella enterica subsp. enterica serovar Paratyphi A str. ATCC 9150
Specific function: Binds to DNA non-specifically. Could be a regulatory factor involved in maltose metabolism.
Domains: SfsA (PF03749), SfsA_N (PF17746)

Gene Ontology:
Molecular function: DNA binding

References:
PMID 15531882